A biosynthetic gene cluster
Organism: Chromobacterium violaceum (NCBI taxon 536)
Biosynthetic class: NRPS, Type I (release by macrolactamization); PKS, Type I
Locus: EF210776.1. Evidence linking the locus to the compound: Knock-out studies; Enzymatic assays; Heterologous expression
Annotation: completeness complete, quality questionable.

Genes, in cluster order
- ABP57738.1: 16S rRNA pseudouridine synthase. predicted role: biosynthetic, additional
- ABP57739.1: MutT/nudix family phosphohydrolase
- ABP57740.1: transcription elongation factor GreB
- depK (ABP57741.1): DepK
- depL (ABP57742.1): DepL
- depM (ABP57743.1): DepM. predicted role: biosynthetic, additional; domain order Aminotran_1_2
- depN (ABP57744.1): DepN
- depA (ABP57745.1): DepA. predicted role: biosynthetic; domain order CAL_domain - PP-binding - Heterocyclization - AMP-binding - PP-binding
- depB (ABP57746.1): DepB. predicted role: biosynthetic, additional; domain order PKS_KS(Hybrid-KS) - PKS_DH - PKS_KR - PKS_PP
- depC (ABP57747.1): DepC. predicted role: biosynthetic, additional; domain order PKS_KS(Hybrid-KS) - PKS_DHt - PKS_KR - PKS_PP
- depD (ABP57748.1): DepD. predicted role: biosynthetic; domain order Condensation_LCL - AMP-binding - PCP - Epimerization - TIGR01720 - Condensation_DCL - AMP-binding - PCP - Epimerization - TIGR01720
- depE (ABP57749.1): DepE. predicted role: biosynthetic; domain order NRPS-COM_Nterm - Condensation_DCL - AMP-binding - PCP - Condensation_DCL - PP-binding - Thioesterase
- depF (ABP57750.1): DepF. predicted role: biosynthetic, additional; domains Acyl-CoA_dh_N, Acyl-CoA_dh_M, Acyl-CoA_dh_1
- depG (ABP57751.1): DepG. predicted role: biosynthetic, additional; domains APH
- depH (ABP57752.1): DepH. predicted role: biosynthetic, additional; domains Pyr_redox_2
- depI (ABP57753.1): DepI. predicted role: biosynthetic, additional
- depJ (ABP57754.1): DepJ. predicted role: biosynthetic, additional; domain order Thioesterase
- ABP57755.1: hydrogen peroxid-inducible genes activator OxyR. predicted role: regulatory
- ABP57756.1: cell division topological specificity factor MinE
- ABP57757.1: septum site-determining protein MinD. predicted role: other
- ABP57758.1: septum formation inhibitor MinC

Assembly line
Modules named Unk have no recorded position, so they may be out of order or listed twice.
Module Unk01 on depA (NRPS type1): adenylation selecting cysteine [Structure-based inference [PMID 17400765]]
Module Unk02 on depD (NRPS type1): adenylation selecting valine [Structure-based inference [PMID 17400765]]
Module Unk03 on depD (NRPS type1): adenylation selecting cysteine [Structure-based inference [PMID 17400765]]
Module Unk04 on depE (NRPS type1): adenylation selecting threonine [Structure-based inference [PMID 17400765]]

References: PMID 17400765, PMID 19549597, PMID 21183645, PMID 21183648, PMID 24553401

This cluster makes FR901228 (MIBiG BGC0000993).

Compounds
- FR901228: C24H36N4O6S2, 540.2076 Da; SMILES C\C=C1/NC(=O)[C@H]2CSSCC\C=C\[C@H](CC(=O)N[C@H](C(C)C)C(=O)N2)OC(=O)[C@@H](NC1=O)C(C)C; database ids npatlas:NPA016792